Pnpt1 (MGI:MGI:1918951)
GO-CAM causal activity model. Organism: Mus musculus.

Other statements:
- Pnpt1 (located in mitochondrial intermembrane space (part of liver)) [direct assay: PMID 16966381]
- Pnpt1 (located in mitochondrion) [high throughput direct assay: PMID 18614015]